# CHMP1A
Organism: Homo sapiens
Identifier: Q9HD42
Protein name: Charged multivesicular body protein 1a

Regulation collected from pathway and interaction resources:
1. Binding partners, no direction known: CHMP1A [HINT, HPRD, HuRI, IntAct, Lit-BM-17; PMID 14505570, 16730941, 32296183]; CHMP1B [HINT, HPRD, Lit-BM-17; PMID 14505570, 16730941, 33961781]; IST1 [HINT, HuRI; PMID 33961781]; LNPK [HPRD, SPIKE; PMID 17353931, 17145710]; MITD1 [ELM, HINT, HuRI; PMID 17928862, 23045692]; STAMBP [DIP, HINT, HPRD, IntAct, Lit-BM-17, SPIKE; PMID 21827950, 16730941, 16760479, 17711858, 33961781, 21988832, 26186194]; USP8 [HINT, IntAct, SPIKE; PMID 17711858, 19302785]; VPS4B [DIP, HINT, HPRD, HuRI; PMID 17928862, 14505570]; VTA1 [HINT, HuRI, IntAct; PMID 33961781, 32296183]

Intercellular roles and location: intracellular